Left side:
- tetradecanoyl-[ACP]: GENERIC:9648; reactive part O-(S-tetradecanoylpantetheine-4'-phosphoryl)-L-serine residue (CHEBI:78477)
- L-lysyl-[protein]: GENERIC:9752; reactive part L-lysine residue (CHEBI:29969)
Right side:
- N(6)-tetradecanoyl-L-lysyl-[protein]: GENERIC:15437; reactive part N(6)-tetradecanoyl-L-lysine residue (CHEBI:141129)
- holo-[ACP]: GENERIC:9685; reactive part O-(pantetheine-4'-phosphoryl)-L-serine residue (CHEBI:64479)
- H(+) [hydron]: CHEBI:15378; formula H, charge 1; SMILES [H+]
Reaction SMILES (left to right): *N[C@@H](COP(=O)([O-])OCC(C)(C)[C@@H](O)C(=O)NCCC(=O)NCCSC(=O)CCCCCCCCCCCCC)C(*)=O.*N[C@@H](CCCC[NH3+])C(*)=O>>*N[C@@H](CCCCNC(=O)CCCCCCCCCCCCC)C(*)=O.*N[C@@H](COP(=O)([O-])OCC(C)(C)[C@@H](O)C(=O)NCCC(=O)NCCS)C(*)=O.[H+]
Status: approved, chemically balanced.

Enzymes curated in Swiss-Prot (4 proteins, 2 organisms):
- Escherichia coli: hlyC, Protein-lysine myristoyltransferase HlyC (P06736; physiological direction left-to-right; experimental; PMID:11695909, PMID:32461253); hlyC, Protein-lysine myristoyltransferase HlyC (P09984; physiological direction left-to-right; by similarity); hlyC, Protein-lysine myristoyltransferase HlyC (P09985; physiological direction left-to-right; by similarity)
- Kingella kingae: rtxC, Protein-lysine myristoyltransferase RtxC (A1YKW8; physiological direction left-to-right; experimental; PMID:32461253, PMID:30405113)

Literature: PMID:9521785, PMID:11695909, PMID:32461253

These participants make up RHEA:70611: tetradecanoyl-[ACP] + L-lysyl-[protein] = N(6)-tetradecanoyl-L-lysyl-[protein] + holo-[ACP] + H(+)
Gene Ontology function: GO:0140769 ACP-dependent peptidyl-lysine N6-myristoyltransferase activity
Specific form of: a fatty acyl-[ACP] + L-lysyl-[protein] = N(6)-(fatty acyl)-L-lysyl-[protein] + holo-[ACP] + H(+) (RHEA:70667)
